HRH3 (Homo sapiens): relations recorded in Comparative Toxicogenomics Database
This database curates links between chemicals and genes. Its gene-to-gene pairs are inferred by rule, often only because both genes are linked to the same chemical, so the cited papers may not show a direct effect.

HRH3 has its expression controlled by NOG [PMID 27188386].
HRH3 has its state changed by ABL1 [PMID 12706455, 16849647]; BCR [PMID 12706455, 16849647]; GSTT1 [PMID 15935803, 16616493]; HRH2 [PMID 12706455].
HRH3 is affected by 2,3,7,8-tetrachlorodibenzodioxine [PMID 21296121]; 2-methylpyrrolidine; N-alpha-Methylhistamine; N-methylethanolamine; Thioperamide; acrylamide [PMID 32763439]; all-trans-retinoic acid [PMID 23724009]; alpha-methylhistamine [PMID 21634396]; benzene; benzo[a]pyrene [PMID 27901495]; clobenpropit; diethylamine; dimethylamine; dorsomorphin [PMID 27188386]; endocannabinoid [PMID 30102254]; ethylparaben [PMID 37690743]; furans; histamine; imetit; mercury dibromide [PMID 26272509, 27188386]; p-chloromercuribenzoic acid [PMID 26272509, 27188386]; pyrrolidine; thiophenes; trichostatin A [PMID 28542535]; valproic acid [PMID 29154799].